Pathway figure: Oxygen-dependent pathway of plasmalogens biosynthesis in animals
Paper: Advances in the Biosynthetic Pathways and Application Potential of Plasmalogens in Medicine. Yulong Zhou, et al. Front Cell Dev Biol. 2020;8:765. PMC7487321, FIGURE 3
Automatic matches of the figure's words to Homo sapiens gene names (unchecked): PC, FAS, FAR2, FAR1

Caption: Oxygen-dependent pathway of plasmalogens biosynthesis in animals. The enzymes involved in the indicated steps: FAS, fatty acid synthase; ACS, acyl-CoA synthase; FAR1/2, fatty acyl-CoA reductase 1 or 2; DHAP-AT, DHAP acyltransferase; ADHAP-S, alkyl-DHAP synthase; AADHAP-R, NADPH:alkyl-DHAP oxidoreductase; AAG3P-AT, acyl-CoA:1-alkyl-2-lyso-sn-glycero-3-phosphate acyltransferase; PH, 1-alkyl-2-acyl-sn-glycero-3-phosphate phosphohydrolase; E-PT, CDP-ethanolamine:1-alkyl-2-acyl-sn-glycerol ethanolamine phosphotransferase; TMEM189 homologs, plasmanylethanolamine desaturases.
